KPNA3 (karyopherin alpha 3 (importin alpha 4))
Signalling relations curated in SPIKE. Organism: Homo sapiens.

Member of: Importin alpha (family)
Interacts with: HMGB1 (IP) [PMID 16713569]; SPHK2 (IP) [PMID 16713569]; HLA-B (Y2H) [PMID 17145710]; FAM50B (IP) [PMID 16189514, 16713569]; NFKB1 [PMID 14743216]; RASSF2 (IP) [PMID 16713569]; NR2E1 (IP) [PMID 16713569]; TGM2 (IP) [PMID 16713569]; PAX6 (IP) [PMID 16713569]; MDM4 [PMID 16511560]; KAT5 (IP) [PMID 16713569]; LMX1B (IP) [PMID 16713569]; LMX1A (IP) [PMID 16713569]; COIL (IP) [PMID 16713569]; POM121 (IP) [PMID 16713569]; ARRB2 (Y2H) [PMID 17145710, 17353931]; ZMAT2 (IP) [PMID 16713569]; ARRB1 (Y2H) [PMID 17145710, 17353931]; RCC1 (IP) [PMID 16713569]; ARIH2 (IP) [PMID 16713569]; SDCCAG8 (IP) [PMID 16713569]; WTAP (IP) [PMID 16713569]; KPNB1 (IP) [PMID 16713569]; ESS2 (IP) [PMID 16713569]; CDKN1B (Y2H) [PMID 17145710]
Interacts with: RELA (Y2H) [PMID 14743216, 17145710]; GLI2 (IP) [PMID 16713569]; GRM1 (IP) [PMID 19084525]; HNRNPC (IP) [PMID 16189514, 16713569]